Fenchone (cpd06749) in ModelSEED biochemistry

formula C10H16O, charge 0, mass 152.0; SMILES CC12CCC(C1)C(C)(C)C2=O; InChIKey LHXDLQBQYFFVNW-UHFFFAOYSA-N

Synonyms: (+)-Fenchone; (1R,4S)-(+)-fenchone; (1R,4S)-(-)-Fenchone; (1S,4R)-(+)-Fenchone

KEGG C09859, C11387

Formed in:
- NAD + Fenchyl alcohol <=> NADH + H+ + Fenchone (rxn16830, EC 1.1.1.322)
- NADP + Fenchyl alcohol <=> NADPH + H+ + Fenchone (rxn16831, EC 1.1.1.322)